Operon: yvkC to yvkA operon
Species: Bacillus subtilis 168
Database: SubtiWiki

Genes in order:
1. yvkC (BSU_35190): flavonoid phosphate synthetase
2. yvkB (BSU_35200): unknown
3. yvkA (BSU_35210): unknown
